A glycan

## Properties
- Mass: 1272.1 (Cer)
- Composition: (Gal)2 (GalNAc)1 (Glc)1 (Neu5Ac)2 (Cer)1

## Reactions
- CMP-N-acetylneuraminate + GM1b <=> CMP + this glycan (R05958)

## Pathways
- Glycosphingolipid biosynthesis - ganglio series (map00604)
- Metabolic pathways (map01100)

## Classification
- Lipids > SP  Sphingolipids > SP06 Acidic glycosphingolipids > SP0601 Gangliosides

This glycan is GD1c.
KEGG glycan G00126
Also called: (Gal)2 (GalNAc)1 (Glc)1 (Neu5Ac)2 (Cer)1

## Cross-references
- CCSD
- :
- 6936
- 13675
- 15040
- 18652
- 21120
- 33239
- 33677
- 36272
- 36575
- 36836
- 44041
- 44068
- 46412
- GlyTouCan:
- G81983KG
- JCGGDB:
- JCGG-STR026081
- LipidBank:
- GSG1441
- GSG3042
